Canonical Notch signaling pathway
Mechanisms and clinical prospects of Notch inhibitors in the therapy of hematological malignancies. Yulia Nefedova, et al. Drug Resist Updat. ;11(6):210-218. PMC2731237, F2

Canonical Notch signaling pathway. Upon binding to its ligand Jagged or Delta, Notch receptor undergoes two proteolytic cleavages, the last one is mediated by γ-secretase. This leads to the release of the intracellular ICN domain which then translocates to the nucleus and binds DNA-binding protein CSL(CBF-1) displacing co-repressor complex and recruiting co-activators including MAML, thereby converting CSL from a repressor to an transcriptional activator. ICN, Notch intracellular domain; GSI, γ-secretase inhibitor; MAML, mastermind-like coactivator; CSL(CBF-1), suppressor of hairless.

Automatic matches of the figure's words to Homo sapiens gene names (unchecked): CSHL1, NOTCH2, NOTCH3, NOTCH1, NOTCH4
